ergosterol biosynthesis I (MetaCyc pathway; reactions matched in BKMS-react)

- DELTA24(241)-sterol reductase (EC 1.3.1.71) [Saccharomyces cerevisiae S288C ERG4]; DELTA24-sterol reductase (EC 1.3.1.72) [Homo sapiens DHCR24; Mus musculus Dhcr24; Arabidopsis thaliana DIM]: ergosterol + NADP+ = ergosta-5,7,22,24(241)-tetraen-3beta-ol + NADPH + H+
   note: natural substrates
   ids: KEGG R05641; MetaCyc 1.3.1.71-RXN; BRENDA BR36833,BS370945
- sterol 24-C-methyltransferase (EC 2.1.1.41) [Saccharomyces cerevisiae S288C ERG6; Arabidopsis thaliana SMT1]; cycloartenol 24-C-methyltransferase (EC 2.1.1.142); 24-methylenesterol C-methyltransferase (EC 2.1.1.143) [Arabidopsis thaliana SMT2, SMT3]: S-adenosyl-L-methionine + 5alpha-cholesta-8,24-dien-3beta-ol = S-adenosyl-L-homocysteine + 24-methylene-5alpha-cholest-8-en-3beta-ol
   note: natural substrates
   ids: KEGG R04427; MetaCyc RXN3O-178; SABIO-RK 4114; BRENDA BR43897
- DELTA7-sterol 5(6)-desaturase (EC 1.14.19.20) [Homo sapiens SC5D; Mus musculus Sc5d; Saccharomyces cerevisiae S288C ERG3; Arabidopsis thaliana STE1, HDF7]: episterol + O2 + ferrocytochrome b5 = DELTA5,7-episterol + H2O + ferricytochrome b5
   note: natural substrates, protein
   ids: KEGG R07491; MetaCyc RXN3O-218; BRENDA BS428606
- no enzyme assigned; cholestenol DELTA-isomerase (EC 5.3.3.5) [Homo sapiens EBP; Mus musculus Ebp; Arabidopsis thaliana At1g20050]: Fecosterol <=> Episterol
   note: natural substrates
   ids: KEGG R07497; MetaCyc RXN3O-203
- sterol 22-desaturase (EC 1.14.19.41) [Saccharomyces cerevisiae S288C ERG5; Arabidopsis thaliana CYP710A1, CYP710A2, CYP710A3, CYP710A4]: ergosta-5,7,24(28)-trien-3beta-ol + dioxygen + reduced [NADPH-hemoprotein reductase] = ergosta-5,7,22,24(28)-tetraen-3beta-ol + H2O + oxidized [NADPH-hemoprotein reductase]
   note: natural substrates, generic, protein
   ids: MetaCyc RXN3O-227
Gene names in square brackets are Swiss-Prot proteins with that EC number.